Cubn: innate immunity interactions
Curated in InnateDB. Organism: Mus musculus.

- Cubn interacts with Lgals3 (physical association). anti bait coimmunoprecipitation, placenta, PMID 11856751; affinity chromatography technology, PMID 11856751
- Eed interacts with Cubn (physical association). coimmunoprecipitation, stem cell, embryo, PMID 24457600; affinity chromatography technology, PMID 24457600